Pathway figure: The PI3k/Akt signaling pathway depicting the possible sites of action by the PI3k inhibitors LY294002 and wortmannin and the Akt inhibitors Akt-VIII, Akt-V, and Akt-IV
Paper: Akt Inhibitor Akt-IV Blocks Virus Replication through an Akt-Independent Mechanism . Ewan F. Dunn, et al. J Virol. 2009 Nov;83(22):11665-11672. PMC2772702, F6
Candidate Homo sapiens genes, from OCR of the figure and alias matching: PDK1, MTOR, C2

Caption: Schematic of the PI3k/Akt signaling pathway depicting the possible sites of action by the PI3k inhibitors LY294002 and wortmannin and the Akt inhibitors Akt-VIII, Akt-V, and Akt-IV. PIP2, phosphatidylinositol 4,5-biphosphate; PIP3, phosphatidylinositol 3,4,5-triphosphate.
